Steroid biosynthesis
Homo sapiens pathway, WikiPathways WP496
Classified as: steroid hormone biosynthetic pathway

Steroidogenesis is the biological process by which steroids are generated from cholesterol and transformed into other steroids.

Proteins on this pathway have targeted assays available via the CPTAC Assay Portal.

Steps of the pathway (the order is not curated; it follows the arrows of the diagram):
1. Cholesterol -> Pregnenolone
2. Pregnenolone -> Progesterone (catalysed by (HSD3B1, HSD3B2))
3. Pregnenolone -> 17-alpha-OH-pregnenolone (catalysed by CYP17A1)
4. Progesterone -> [Mineralocortocoid synthesis]
5. Progesterone -> 17-alpha-OH-progesterone (catalysed by CYP17A1)
6. 17-alpha-OH-progesterone -> [Glucocortocoid synthesis]
7. 17-alpha-OH-progesterone -> Androstenedione (catalysed by Hydroxyprogesterone aldolase)
8. Androstenedione -> Estrone (catalysed by Steroid 19-hydroxylase (CPN1))
9. Estrone <-> Estradiol (catalysed by ** (HSD17B4, HSD17B2, HSD17B1, HSD17B3, HSD17B7))
10. 17-alpha-OH-pregnenolone -> 17-alpha-OH-progesterone (catalysed by (HSD3B1, HSD3B2))
11. 17-alpha-OH-pregnenolone -> Dehydroepiandrosterone (catalysed by Hydroxyprogesterone aldolase)
12. Dehydroepiandrosterone -> Androstenedione (catalysed by * (HSD3B1, HSD3B2))
13. Dehydroepiandrosterone -> Androstenediol
14. Androstenediol -> Testosterone (catalysed by * (HSD3B2, HSD3B1))
15. Testosterone <-> Androstenedione (catalysed by HSD3B1)
16. Testosterone -> Estradiol (catalysed by Steroid 19-hydroxylase (CPN1))
17. Testosterone -> Dihydrotestosterone (catalysed by F13B)

Gene products (10): HSD17B4, HSD3B1, CPN1, HSD17B2, F13B, HSD3B2, CYP17A1, HSD17B1, HSD17B3, HSD17B7

Small molecules: Dehydroepiandrosterone, Estradiol, Progesterone, Androstenediol, Dihydrotestosterone, Testosterone, 17-alpha-OH-pregnenolone, Estrone, Pregnenolone, 17-alpha-OH-progesterone, Cholesterol, Androstenedione

Linked pathways: Mineralocortocoid synthesis; Glucocortocoid synthesis
Diagram labels: * 3-beta-OH-delta-steroid DH & steroid isomerase =; ** Estradiol-17-beta DH = DHB
References:
- Häggström M et al. (2014) Diagram of the pathways of human steroidogenesis. doi:10.15347/wjm/2014.005 WikiJournal of Medicine. DOI 10.15347/wjm/2014.005